Curated chemical-gene interactions, Comparative Toxicogenomics Database
Organism: Rattus norvegicus

Effects on cell and tissue processes:
- the compound results in increased nitric oxide biosynthetic process, in Aorta, Thoracic, Myocytes, Smooth Muscle, Cell Line (PMID 28284659)
- the compound results in increased positive regulation of renal sodium excretion (PMID 28284659)
- Atropine inhibits the reaction [the compound results in increased positive regulation of urine volume] (PMID 28284659)
- Indomethacin inhibits the reaction [the compound results in increased positive regulation of urine volume] (PMID 28284659)
- the compound results in increased positive regulation of urine volume (PMID 28284659)
- the compound results in increased positive regulation of urine volume, in Urine (PMID 29198636)
- the compound results in increased renal sodium excretion, in Urine (PMID 29198636)
- Charybdotoxin inhibits the reaction [the compound inhibits the reaction [Phenylephrine results in increased vasoconstriction]], in Kidney (PMID 32554038)
- Deoxycholic Acid inhibits the reaction [the compound inhibits the reaction [Phenylephrine results in increased vasoconstriction]], in Kidney (PMID 32554038)
- iberiotoxin inhibits the reaction [the compound inhibits the reaction [Phenylephrine results in increased vasoconstriction]], in Kidney (PMID 32554038)
- NG-Nitroarginine Methyl Ester inhibits the reaction [the compound inhibits the reaction [Phenylephrine results in increased vasoconstriction]], in Kidney (PMID 32554038)
- the compound inhibits the reaction [Phenylephrine results in increased vasoconstriction], in Kidney (PMID 32554038)
- Potassium Chloride inhibits the reaction [the compound inhibits the reaction [Phenylephrine results in increased vasoconstriction]], in Kidney (PMID 32554038)
- Tetraethylammonium inhibits the reaction [the compound inhibits the reaction [Phenylephrine results in increased vasoconstriction]], in Kidney (PMID 32554038)

Compound: nothofagin (MeSH C528728)
